L-tryptophan degradation to 2-amino-3-carboxymuconate semialdehyde (MetaCyc pathway; reactions matched in BKMS-react)

- tryptophan 2,3-dioxygenase (EC 1.13.11.11) [Homo sapiens TDO2; Mus musculus Tdo2]; peptide-tryptophan 2,3-dioxygenase (EC 1.13.11.26); indoleamine 2,3-dioxygenase (EC 1.13.11.52) [Homo sapiens IDO1; Mus musculus Ido1; Saccharomyces cerevisiae S288C BNA2]: L-tryptophan + O2 = N-formyl-L-kynurenine
   note: natural substrates
   ids: KEGG R00678; MetaCyc RXN-8665; SABIO-RK 1058,1060; BRENDA BR37070,BS380639
- arylformamidase (EC 3.5.1.9) [Homo sapiens AFMID; Mus musculus Afmid; Saccharomyces cerevisiae S288C BNA7]: N-formyl-L-kynurenine + H2O = formate + L-kynurenine
   note: natural substrates
   ids: KEGG R01959; MetaCyc ARYLFORMAMIDASE-RXN; SABIO-RK 2006; BRENDA BR22715
- kynurenine 3-monooxygenase (EC 1.14.13.9) [Homo sapiens KMO; Mus musculus Kmo; Saccharomyces cerevisiae S288C BNA4]: L-kynurenine + NADPH + H+ + O2 = 3-hydroxy-L-kynurenine + NADP+ + H2O
   note: natural substrates
   ids: KEGG R01960; MetaCyc KYNURENINE-3-MONOOXYGENASE-RXN; SABIO-RK 2007; BRENDA BR33724,BS386517
- kynureninase (EC 3.7.1.3) [Homo sapiens KYNU; Mus musculus Kynu; Saccharomyces cerevisiae S288C BNA5]: 3-hydroxy-L-kynurenine + H2O = 3-hydroxyanthranilate + L-alanine
   note: natural substrates
   ids: KEGG R02668; MetaCyc 3-HYDROXY-KYNURENINASE-RXN; SABIO-RK 12038,2564; BRENDA BS190196
- 3-hydroxyanthranilate 3,4-dioxygenase (EC 1.13.11.6) [Homo sapiens HAAO; Mus musculus Haao; Saccharomyces cerevisiae S288C BNA1]: 3-hydroxyanthranilate + O2 = 2-amino-3-carboxymuconate semialdehyde
   note: natural substrates
   ids: KEGG R02665; MetaCyc 1.13.11.6-RXN; SABIO-RK 2561; BRENDA BR40468
Gene names in square brackets are Swiss-Prot proteins with that EC number.